Organism: Mus musculus

Ligands in cell-cell communication lists:
1. Ntn1 (Netrin-1): listed by Baccin 2020, Cain 2020, CellChatDB v2, CellTalkDB, ConnectomeDB2025, LIANA mouse consensus, NicheNet v1, OmniPath ligrecextra, Skelly 2018; Netrin signalling; cell-cell contact; inferred from the human pair; stimulation; secreted ligand; curators' verdict: correct; PMID 22685302, 25149138, 12810718, 10399920
2. Flrt1 (Leucine-rich repeat transmembrane protein FLRT1): listed by CellChatDB v2, ConnectomeDB2025; UNC5 signalling; cell-cell contact; PMID 27091502, 26633812
3. Flrt2 (Leucine-rich repeat transmembrane protein FLRT2): listed by CellChatDB v2, ConnectomeDB2025; UNC5 signalling; cell-cell contact; PMID 27091502, 26633812
4. Flrt3 (Leucine-rich repeat transmembrane protein FLRT3): listed by CellChatDB v2, ConnectomeDB2025; UNC5 signalling; cell-cell contact; PMID 27091502, 26633812
5. Ntn3 (Netrin-3): listed by ConnectomeDB2025, NicheNet v1; predicted; PMID 10366627
6. Dscam (Cell adhesion molecule DSCAM): listed by ConnectomeDB2025; inferred from the human pair; PMID 22685302
7. Dsg2 (Desmoglein-2): listed by NicheNet v1; predicted
8. Efnb1 (Ephrin-B1): listed by NicheNet v1; predicted
9. Efnb2 (Ephrin-B2): listed by NicheNet v1; predicted
10. Gpc3 (Glypican-3): listed by LIANA mouse consensus
11. Jag2 (Protein jagged-2): listed by NicheNet v1; predicted

Receptor: Unc5c
Protein name: Netrin receptor UNC5C